Sensing the environment: Regulation of local and global homeostasis by the skin neuroendocrine system
Sensing the environment: Regulation of local and global homeostasis by the skin neuroendocrine system. Andrzej T. Slominski, et al. Adv Anat Embryol Cell Biol. ;212:v-115. PMC3422784, F5

The pathway starts with hydroxylation of tryptophan by tryptophan hydroxylase type 1 or 2 (TPH1 or TPH2) to form 5-hydroxytryptophan (5-TPH; TrpOH). TrpOH can also be produced by non-enzymatic action of UVA and H2O2. Serotonin (5-hydroxytryptamine, 5-HT) derives from 5-TPH by action of L-amino acid decarboxylase - AAD. Serotonin can be acetylated by aralkylamine N-acetyltransferase (AANAT) or N-acetyltransferase (NAT) to produce N-acetylserotonin (NAS) with further methylation by hydroxy-indole-O-methyl transferase (HIOMT) to melatonin. Deactivation of serotonin is catalyzed mainly by MAO with formation of 5-hydroxyindoleacetaldehyde (5-HIAD) which is followed by action of alcohol (AD) or aldehyde dehydrogenase (ADD) with formation of 5-hydroxytryptophanol (5-HTOL) or 5-hydroxyindole-3-acetic acid (5-HIAA), respectively. Alternatively, HIOMT activity may also lead to production of methylated derivatives of serotonin. First step catalyzed by HIOMT leads to formation of 5-methoxytryptamine 5-MT and subsequent action of MAO results in 5-metoxyindoleacetaldehyde (5-MIAD). Finally, AD or ADD facilitates synthesis of 5-methoxytryptophol (5-MTOL) or 5-methoxyindole-3-acetic acid (5-MIAA), respectively. HIOMT was found also to catalyze conversion of 5-HIAA to 5-MIAA. Melatonin by action of MAO can be metabolized to 5-methoxytryptamine (5-MT), thus entering the pathway leading to 5-MTOL or 5-MIAA formation.

Automatic matches of the figure's words to Homo sapiens gene names (unchecked): TPH2, TPH1, ME1, AANAT, NAT1, CYP2C19
